Organism: Homo sapiens
Source: CPAD, pathway

Members (2):
- ELL3, PRKD1

Category: MEK-ERK dependent signaling pathway